LAS17 (SGD:S000005707)
Organism: Saccharomyces cerevisiae S288C
Type: Gene Ontology causal activity model

Annotated activities:
- LAS17 has Arp2/3 complex binding [direct assay: PMID 10322115]
- LAS17 has actin binding; input ACT1 [physical interaction: PMID 23290554]
- LAS17 has actin binding [mutant phenotype: PMID 27637067]
- LAS17 acts in actin filament polymerization [mutant phenotype: PMID 27637067]
- LAS17 acts in positive regulation of Arp2/3 complex-mediated actin nucleation [direct assay: PMID 12814545]
- LAS17 acts in actin filament organization [direct assay: PMID 9214384]
- LAS17 acts in actin nucleation [direct assay, mutant phenotype: PMID 23290554, PMID 40374776]
- LAS17 acts in actin cortical patch localization [genetic interaction: PMID 18177206]
- LAS17 acts in positive regulation of actin filament bundle assembly [direct assay: PMID 19158382]
Other statements:
- LAS17 (located in actin cortical patch) [direct assay: PMID 9024694]
- LAS17 (located in cytoplasm) [high throughput direct assay: PMID 11914276]
- LAS17 (located in mating projection tip) [high throughput direct assay: PMID 19053807]
- LAS17 (part of SLAC complex) [physical interaction: PMID 22973053]